Vitamin B6 Metabolic Process 1 (Mouse)
Organism: Mus musculus
Type: Gene Ontology causal activity model

Activities:
1. phosphotransferase activity, alcohol group as acceptor, enabled by Pdxk [PMID 31935373]
   pyridoxaminium(1+) => pyridoxamine 5'-phosphate(1-) [PMID 31935373]
   occurs in: cytosol [PMID 31935373]
   part of: vitamin B6 metabolic process (primary output pyridoxal 5'-phosphate(2-); primary input pyridoxaminium(1+)) [PMID 31935373]
   provides input for step 2 (Pnpo pyridoxamine phosphate oxidase activity)
2. pyridoxamine phosphate oxidase activity, enabled by Pnpo [PMID 9601034]
   pyridoxamine 5'-phosphate(1-) => pyridoxal 5'-phosphate(2-) [PMID 9601034]
   occurs in: cytosol [PMID 9601034]
   part of: vitamin B6 metabolic process (primary output pyridoxal 5'-phosphate(2-); primary input pyridoxaminium(1+)) [PMID 31935373]

Gene products: Pdxk, Pnpo